Candidate Homo sapiens genes, from OCR of the figure and alias matching: ACY1, TG, NHS, PC

Caption: Biosynthetic pathway of major phospholipids in vascular endothelial tissue and mononuclear leukocytes. Metabolites are boxed, enzymes are unboxed. Note that diacylglycerol is a substrate for both triacylglycerol and phospholipids. Key: ACSL: acyl CoA synthase (ligase); AGPAT: 1-acylglycerol-3-phosphoacyltransferase; CDP-choline: cytidine-diphosphate choline; CDS: cytidine-diphosphate diacylglycerol synthase; CL: cardiolipin; CCT: cytidine-triphosphate:phosphocholine cytidylyltransferase; DG: diacylglycerol; DGAT: diacylglycerol acyltransferase; GPAT: glycerol-3-phosphoacyltransferase; PA: phosphatidic acid; PC: phosphocholine; PE: phosphoethanolamine; PG: phosphoglycerol; PI: phosphoinositol; PPAP: phosphatidic acid phosphatase; PS: phosphoserine; TG: triacylglycerol.
Paper: Dietary Polyunsaturated Fatty Acids and Inflammation: The Role of Phospholipid Biosynthesis. William Raphael, et al. Int J Mol Sci. 2013 Oct;14(10):21167-21188. PMC3821664, Figure 4
Pathway figure: Biosynthetic pathway of major phospholipids in vascular endothelial tissue and mononuclear leukocytes
